A KEGG ortholog group

[Pathways]
- Glutamatergic synapse (map04724)
- GABAergic synapse (map04727)

[Functional classification]
- KEGG Orthology (KO) > Brite Hierarchies > Protein families: signaling and cellular processes > Transporters
- Transporters > Solute carrier family (SLC) > SLC38: System A and System N sodium-coupled neutral amino acid transporter

The ortholog described above: solute carrier family 38 (sodium-coupled neutral amino acid transporter), member 1
KEGG ortholog K14990
Symbol: SLC38A1, SNAT1, GLNT

[Genes in model organisms]
- Homo sapiens (human): SLC38A1
- Mus musculus (house mouse): Slc38a1
- Rattus norvegicus (rat): Slc38a1

[Cross-references]
- GO: 0015186
- TC: 2.A.18.6.1 2.A.18.6.14

[References]
- Mackenzie B and Erickson JD. Sodium-coupled neutral amino acid (System N/A) transporters of the SLC38 gene family. Pflugers Arch 447:784-95 (2004) doi:10.1007/s00424-003-1117-9
